Pathway: CTP biosynthesis via de novo pathway
Organism: Yersinia pestis bv. Antiqua (strain Nepal516)

Class: Pyrimidine metabolism

Sub-pathway: UDP from UMP (UMPK route)
Step 1 of 1: Uridylate kinase, gene pyrH (YPN_2954), UniProt Q1CFE9, EC 2.7.4.22
  UMP + ATP = UDP + ADP [RHEA:24400]
  Regulation: Allosterically activated by GTP. Inhibited by UTP.
  Location: Cytoplasm
  Evidence for the pathway: by sequence model

Sub-pathway: CTP from UDP
Step 2 of 2: CTP synthase, gene pyrG (YPN_0715), UniProt Q1CLT3, EC 6.3.4.2
  UTP + L-glutamine + ATP + H2O = CTP + L-glutamate + ADP + phosphate + 2 H(+) [RHEA:26426]
  L-glutamine + H2O = L-glutamate + NH4(+) [RHEA:15889]
  UTP + NH4(+) + ATP = CTP + ADP + phosphate + 2 H(+) [RHEA:16597]
  Regulation: Allosterically activated by GTP, when glutamine is the substrate; GTP has no effect on the reaction when ammonia is the substrate. The allosteric effector GTP functions by stabilizing the protein conformation that binds the tetrahedral intermediate(s) formed during glutamine hydrolysis. Inhibited by the product CTP, via allosteric rather than competitive inhibition.
  Evidence for the pathway: by sequence model
